MNXR182367: cis-abscisic alcohol monooxygenase

Reaction: NADH (MNXM10) + 2-cis-(+)-abscisate (MNXM725931) + H2O (WATER) = O2 (MNXM735438) + abscisic alcohol (MNXM739535) + NAD(+) (MNXM8)
Not balanced or not checked.
EC numbers: 1.14.13.-

The same reaction in each source database:
- ModelSEED rxn37458 (cis-abscisic alcohol monooxygenase; RXN4FS-22.c.metaexp.NAD_NADH): NAD + O2 + Abscisic alcohol = H2O + NADH + (-)-ABA
